Pentose phosphate pathway in Nostoc punctiforme (strain ATCC 29133 / PCC 73102)

Class: Carbohydrate degradation

Sub-pathway: D-glyceraldehyde 3-phosphate and beta-D-fructose 6-phosphate from D-ribose 5-phosphate and D-xylulose 5-phosphate (non-oxidative stage)
Step 2 of 3: Transaldolase, gene tal (Npun_R0029), UniProt B2J2D9, EC 2.2.1.2
  D-sedoheptulose 7-phosphate + D-glyceraldehyde 3-phosphate = D-erythrose 4-phosphate + beta-D-fructose 6-phosphate [RHEA:17053]
  Location: Cytoplasm
  Function: Transaldolase involved in the non-oxidative phase in the pentose phosphate pathway. Catalyzes the reversible conversion of sedoheptulose-7-phosphate and D-glyceraldehyde 3-phosphate into erythrose-4-phosphate and beta-D-fructose 6-phosphate. Transaldolase is important for the balance of metabolites in the pentose-phosphate pathway.
  Evidence for the pathway: by sequence model
Step 2 of 3: Transaldolase 2, gene tal2 (Npun_F4024), UniProt P48983, EC 2.2.1.2
  D-sedoheptulose 7-phosphate + D-glyceraldehyde 3-phosphate = D-erythrose 4-phosphate + beta-D-fructose 6-phosphate [RHEA:17053]
  Location: Cytoplasm
  Evidence for the pathway: by sequence model

Sub-pathway: D-ribulose 5-phosphate from D-glucose 6-phosphate (oxidative stage)
Step 1 of 3: Glucose-6-phosphate 1-dehydrogenase, gene zwf (Npun_F4025), UniProt P48848, EC 1.1.1.49
  D-glucose 6-phosphate + NADP(+) = 6-phospho-D-glucono-1,5-lactone + NADPH + H(+) [RHEA:15841]
  Evidence for the pathway: by sequence model
